Proposed biosynthetic pathway toward fosfomycin in P
Different Biosynthetic Pathways to Fosfomycin in Pseudomonas syringae and Streptomyces Species. Seung Young Kim, et al. Antimicrob Agents Chemother. 2012 Aug;56(8):4175-4183. PMC3421606, F6

Proposed biosynthetic pathway toward fosfomycin in P. syringae PB-5123. Steps that are confirmed by experimental data with purified enzymes are shown with solid arrows, whereas putative transformations are indicated with dashed arrows.
